MNXR120811: reaction in the MetaNetX namespace

Reaction: S-adenosyl-L-homocysteine (MNXM1102167) + p-HBAD-II (MNXM168767) + H(+) (MNXM1) = S-adenosyl-L-methionine (MNXM1363767) + O-methyl-4-O-[2,4-di-O-methyl-alpha-L-fucopyranosyl-(1->3)-alpha-L-rhamnopyranosyl-(1->3)-2-O-methyl-alpha-L-rhamnopyranosyl]-hydroxybenzoate (MNXM165030)
Mass and charge balanced.
EC numbers: 2.1.1.M16

The same reaction in each source database:
- MetaCyc RXN-17283: S-adenosyl-L-methionine + O-methyl-4-O-[2,4-di-O-methyl-alpha-L-fucopyranosyl-(1->3)-alpha-L-rhamnopyranosyl-(1->3)-2-O-methyl-alpha-L-rhamnopyranosyl]-hydroxybenzoate => p-HBAD-II + S-adenosyl-L-homocysteine + H+
- ModelSEED rxn47933: S-Adenosyl-L-methionine + O-methyl-4-O-[2,4-di-O-methyl-alpha-L-fucopyranosyl-(1->3)-alpha-L-rhamnopyranosyl-(1->3)-2-O-methyl-alpha-L-rhamnopyranosyl]-hydroxybenzoate = S-Adenosyl-homocysteine + H+ + O-methyl-4-O-[2,3,4-tri-O-methyl-alpha-L-fucopyranosyl-(1->3)-alpha-L-rhamnopyranosyl-(1->3)-2-O-methyl-alpha-L-rhamnopyranosyl]-hydroxybenzoate
